Category: Centrosome;Cytosol;Vesicles
Organism: Homo sapiens
Source: HPA subcellular, additional location

Members (2):
- CEP85, PRPF6